A drug

Properties
- Formula: [(C3H2FO2)182. (C10H10)8. (C8H14)10. Ca91]n

Efficacy
- Antihyperkalemic

This drug is Patiromer calcium (USAN).
KEGG drug D10149

Classification
- Anatomical Therapeutic Chemical (ATC) classification > V VARIOUS > V03 ALL OTHER THERAPEUTIC PRODUCTS > V03A ALL OTHER THERAPEUTIC PRODUCTS > V03AE Drugs for treatment of hyperkalemia and hyperphosphatemia > V03AE09 Patiromer calcium

Comment
- potassium binding polymer
- Treatment of hyperkalemia
- ATC code: V03AE09
- Chemical structure group: DG02805
- Product (DG02805): D11037<JP/US>

Cross-references
- CAS: 1208912-84-8
- PubChem: 135626867
